Organism: Homo sapiens

Regulation collected from pathway and interaction resources:
Signalling regulators without a cited paper, each activates [this gene product]: PPP2CA, PPP2R1A, PPP3CA, PPP3CB, PPP3CC [Wang]
FOXP3 (Forkhead box protein P3) regulates transcription of [this gene product] [HTRIdb; PMID 20554955]
Binding partners, no direction known: AP2B1 [HINT, NetPath; PMID 33961781, 35271311, 12577067]; AP2S1 [HINT, HPRD, NetPath, SPIKE, Wang; PMID 31353312, 33961781, 35271311, 7593184, 12577067, 16189514]; AR [Cui2007, Wang]; CLINT1 [HINT, HPRD; PMID 12429846, 33961781]; DEK [HPRD, SPIKE; PMID 12595566, 16189514]; EGFR [HINT, NetPath, Wang; PMID 20029029, 7534311, 12577067]; EPN1 [HPRD, NetPath; PMID 9723620]; EPS15 [BioGRID, Cui2007, HINT, HPRD, MPPI, NetPath, SPIKE, Wang; PMID 8662627, 35271311, 9000562, 9049247]; HIP1 [HPRD, SPIKE; PMID 11517213, 11532990]; ITSN1 [BioGRID, HINT; PMID 28484035, 32203420]; NECAP2 [HINT, LMPID; PMID 33961781, 35271311, 15359277]; NUMB [HINT, HPRD, SPIKE; PMID 12942088, 23211419, 17203073]; PICALM [HPRD, Wang; PMID 10436022]; RIT1 [HPRD, SPIKE; PMID 16169070]; RNPS1 [HINT, IntAct, SPIKE; PMID 17353931, 33961781, 17145710]; SHC1 [Cui2007, HPRD, NetPath, SPIKE, Wang; PMID 11302736, 8617812, 12577067, 16189514]; SMAD9 [HPRD, SPIKE; PMID 15231748, 16189514]; SYT3 [HPRD, SPIKE; PMID 7791877, 16189514]; TOE1 [HPRD, SPIKE; PMID 16169070]

Intercellular roles and location: intracellular, plasma membrane, transmembrane
NetPath pathways: Advanced glycation end-products (AGE/RAGE); Epidermal growth factor receptor (EGFR)

Target: AP2A1
Identifier: O95782
Protein name: AP-2 complex subunit alpha-1